O-Glucosylsterols (cpd27694) in ModelSEED biochemistry

formula C25H41O6R, charge 0; SMILES *C1CCC2C3CCC4CC(OC5O[C@H](CO)[C@@H](O)[C@H](O)[C@H]5O)CCC4(C)C3CCC12C

Synonyms: a sterol 3-D-glucoside; a sterol 3-b-D-glucoside; a sterol 3-glucoside; an O-glucosylsterol

MetaCyc O-Glucosylsterols

Formed in:
- Sterols + UDP-GLUCOSE <=> UDP + H+ + O-Glucosylsterols (rxn27220, EC 2.4.1.173)
Consumed in:
- O-Glucosylsterols + Plant-Ceramides-I <=> Glucosyl-Ceramides + Sterols (rxn24452, EC 2.4.1.-)
- CPD3DJ-82 + O-Glucosylsterols <=> Sterols + Glucosyl-acyl-sphinganines (rxn47727)